Context-dependent regulation of the JNK/p38 signaling
MAP3K1: A Multifunctional Kinase at the Crossroads of Cancer Progression and Tumor Suppression. Lelisse T. Umeta, et al. Cells. 2026 Apr;15(7). PMC13072407, F2

Context-dependent regulation of the JNK/p38 signaling. Full-length MAP3K1 (196 kDa, left) responds to growth factor and stress signals, activating MAP2K4 to activate JNK/p38 pathways and MAP2K7 to activate the JNK pathway to drive transcription (c-jun, ERα, AP-1, HIF-1α), thereby promoting survival, proliferation, migration, and angiogenesis. Apoptotic stimuli trigger caspase-3 cleavage at Asp878, generating a 91 kDa C-terminal fragment that activates JNK/p38 with altered substrate preference for pro-apoptotic targets, leading to mitochondrial BCL-2 family dysregulation, cytochrome c release, caspase activation, and apoptosis. Under genotoxic stress, MAP3K1’s E3 ligase activity ubiquitinates c-jun for proteasomal degradation, regulating c-jun protein levels. Phosphorylation is shown as a circled “P” and ubiquitination is shown as a circled “Ub”. Created with BioRender.com

Automatic matches of the figure's words to Homo sapiens gene names (unchecked): EGF, MAP3K1, PAK1, IGF1, RAC1, MAP7, MAP2K4, BAD, BID, CDK4, CCND1, BCL2, HIF1A, BAX
